Pathway figure: Glucose Metabolism and Glucose Transporters in Breast Cancer
Paper: Glucose Metabolism and Glucose Transporters in Breast Cancer. Eunah Shin, et al. Front Cell Dev Biol. 2021;9:728759. PMC8450384, F4
Possible Homo sapiens genes, matched automatically to the figure's text: HK2, G6PD, LDHA, PHGDH, TKT

Caption: Candidate drugs for the inhibition of glucose metabolism and glucose transporters in breast cancer. Inhibitors for GLUT1 involved in glucose influx in glycolysis include WZB117, SFT-31, BAY-876, anti-GLUT1 antibody, and polyphenols such as resveratrol, hesperetin, quercetin, glabridin, EGCG, cantharidin, kudingcha, and vitamin D3. 2-DG competes with glucose for binding GLUT1. Enzyme inhibitors for HK2 involved in glycolysis include 3-BrPA and methyl jasmonate, and resveratrol as PKF inhibitors; cyclosporine A as PKM2 inhibitor; and oxamate, gossypol, AT-101, and galloflavin as LDHA inhibitors. Enzyme inhibitors for G6PD involved in PPP include DHEA, 6-aminonicotinamide, and CB83 and oxythiamine as TKT inhibitor. In the serine and glycine pathway, PHGDH inhibitors include NCT-503, CBR-5884, PKUMDL-WQ-2101, PKUMDL-WQ-2201, and 15 fragments, and sertraline as SHMT inhibitors. HK, hexokinase; PKF, phosphofructokinase; PKM2, pyruvate kinase isozymes M2; LDHA, lactate dehydrogenase A; G6PD, glucose 6-phosphate dehydrogenase; PPP, pentose phosphate pathway; DHEA, dehydroepiandrosterone; TKT, transketolase; PHGDH, phosphoglycerate dehydrogenase; SHMT, serine hydroxymethyltransferase.
